2,7-dihydrodichlorofluorescein diacetate
Mus musculus, Comparative Toxicogenomics Database, MeSH C109098

Effects on cell and tissue processes:
- [Arsenic affects cell redox homeostasis] which results in increased oxidation of 2,7-dihydrodichlorofluorescein diacetate, in Intestine, Large (PMID 31309260)
- [Arsenic results in increased detection of oxidative stress] which results in increased oxidation of 2,7-dihydrodichlorofluorescein diacetate, in Intestine, Large (PMID 31309260)
